RHEA:34423: (+)-lariciresinol reductase

Enzyme classification: EC 1.23.1.2, (+)-lariciresinol reductase
Equation: (-)-secoisolariciresinol + NADP(+) = (+)-lariciresinol + NADPH + H(+)
Left side:
- (-)-secoisolariciresinol [(−)-secoisolariciresinol]: CHEBI:65004; formula C20H26O6, charge 0; SMILES COc1cc(C[C@@H](CO)[C@H](CO)Cc2ccc(O)c(OC)c2)ccc1O
- NADP(+) [NADP(3−)]: CHEBI:58349; formula C21H25N7O17P3, charge -3; SMILES NC(=O)c1ccc[n+]([C@@H]2O[C@H](COP(=O)([O-])OP(=O)([O-])OC[C@H]3O[C@@H](n4cnc5c(N)ncnc54)[C@H](OP(=O)([O-])[O-])[C@@H]3O)[C@@H](O)[C@H]2O)c1
Right side:
- (+)-lariciresinol: CHEBI:67246; formula C20H24O6, charge 0; SMILES COc1cc(C[C@H]2CO[C@H](c3ccc(O)c(OC)c3)[C@H]2CO)ccc1O
- NADPH [NADPH(4−)]: CHEBI:57783; formula C21H26N7O17P3, charge -4; SMILES NC(=O)C1=CN([C@@H]2O[C@H](COP(=O)([O-])OP(=O)([O-])OC[C@H]3O[C@@H](n4cnc5c(N)ncnc54)[C@H](OP(=O)([O-])[O-])[C@@H]3O)[C@@H](O)[C@H]2O)C=CC1
- H(+) [hydron]: CHEBI:15378; formula H, charge 1; SMILES [H+]
Reaction SMILES (left to right): COC1=CC(C[C@@H](CO)[C@H](CO)CC2=CC=C(O)C(OC)=C2)=CC=C1O.NC(=O)C1=CC=C[N+]([C@@H]2O[C@H](COP(=O)([O-])OP(=O)([O-])OC[C@H]3O[C@@H](N4C=NC5=C4N=CN=C5N)[C@H](OP(=O)([O-])[O-])[C@@H]3O)[C@@H](O)[C@H]2O)=C1>>COC1=CC(C[C@H]2CO[C@H](C3=CC(OC)=C(O)C=C3)[C@H]2CO)=CC=C1O.NC(=O)C1=CN([C@@H]2O[C@H](COP(=O)([O-])OP(=O)([O-])OC[C@H]3O[C@@H](N4C=NC5=C4N=CN=C5N)[C@H](OP(=O)([O-])[O-])[C@@H]3O)[C@@H](O)[C@H]2O)C=CC1.[H+]
Status: approved, chemically balanced.
Gene Ontology function: GO:0010284 lariciresinol reductase activity
Cross-references: MetaCyc RXN-8679; KEGG R10226

Enzymes curated in Swiss-Prot (7 proteins, 6 organisms):
- Forsythia intermedia (Border forsythia) (Forsythia suspensa x Forsythia viridissima): PLR_Fi1, Bifunctional pinoresinol-lariciresinol reductase (P93143; experimental; PMID:8910615)
- Linum album (Flax): PLR1, Bifunctional pinoresinol-lariciresinol reductase (Q4R0I0; experimental; PMID:15949826)
- Linum corymbulosum (Linum) (Linum strictum subsp. corymbulosum): PLR_Lc1, Bifunctional pinoresinol-lariciresinol reductase (B5KRH5; experimental; PMID:18489708)
- Linum usitatissimum (Flax) (Linum humile): PLR_Lu2, Bifunctional pinoresinol-lariciresinol reductase 2 (E6Y2X0; experimental; PMID:20514607)
- Sinopodophyllum hexandrum (Himalayan may apple) (Podophyllum hexandrum): PLR, Bifunctional pinoresinol-lariciresinol reductase (B0LL23; physiological direction left-to-right; experimental; PMID:26359402)
- Thuja plicata (Western red-cedar) (Giant arborvitae): Bifunctional pinoresinol-lariciresinol reductase (Q9LD12); PLR_Tp2, Bifunctional pinoresinol-lariciresinol reductase 2 (Q9LD13; experimental; PMID:9872995)

Literature: PMID:8262939
